Curated chemical-gene interactions, Comparative Toxicogenomics Database
Organism: Rattus norvegicus

Effects on cell and tissue processes:
- the compound results in increased glutamate dehydrogenase (NADP+) activity, in Plasma (PMID 25959454)

Compound: Labrasol (MeSH C440220)
